PROCOLLAGEN-5-HYDROXY-L-LYSINE (cpd27810) in ModelSEED biochemistry

formula C6H14N2O2R2, charge 2; SMILES *[NH2+][C@@H](CC[C@@H](O)C[NH3+])C(*)=O

Synonyms: (5R)-5-hydroxy-L-lysine residue; L-erythro-5-hydroxy-L-lysine residue; a (2S,5R)- 5-hydroxy-L-lysine-[procollagen]; a [procollagen] L-erythro-5-hydroxy-L-lysine; a [procollagen]-(5R)-5-hydroxy-L-lysine; a [procollagen]-5-hydroxy-L-lysine

MetaCyc PROCOLLAGEN-5-HYDROXY-L-LYSINE; ChEBI 133442

Formed in:
- O2 + 2-Oxoglutarate + PROCOLLAGEN-L-LYSINE <=> CO2 + Succinate + PROCOLLAGEN-5-HYDROXY-L-LYSINE (rxn20611, EC 1.14.11.4)
Consumed in:
- UDP-galactose + PROCOLLAGEN-5-HYDROXY-L-LYSINE <=> UDP + H+ + PROCOLLAGEN-5-GALACTOSYLOXY-L-LYSINE (rxn20609, EC 2.4.1.50)
- PROCOLLAGEN-5-HYDROXY-L-LYSINE + UDP-D-galactopyranose <=> UDP + H+ + PROCOLLAGEN-5-GALACTOSYLOXY-L-LYSINE (rxn41857, EC 2.4.1.50)